trans-2,4-C14-CoA (cpd16865) in ModelSEED biochemistry

Formed in:
- trans-3,5-C14-CoA <=> trans-2,4-C14-CoA (rxn12888)
Consumed in:
- NADPH + H+ + trans-2,4-C14-CoA <=> NADP + trans-2-C14-CoA (rxn13092)